Reaction: H2O + Fibrinogen <-> Fibrin + Fibrinopeptide A (SABIO-RK)
MetaNetX Reaction: MNXR133140

Homo sapiens: thrombin (EC 3.4.21.5), F2 (P00734). Source: Roles of low specificity and cofactor interaction sites on thrombin during factor XIII activation. Competition for cofactor sites on thrombin determines its fate (PMID 12794066).
  Fibrinogen + H2O => Fibrin + Fibrinopeptide A
  Fibrinogen + H2O => Fibrinopeptide A + Fibrin
  H2O + Fibrinogen => Fibrin + Fibrinopeptide A
  values for mutant Y71A, pH 8.3, 22.0 °C: kcat/Km(Fibrinogen) 2.3e+04 M^-1 s^-1, kcat/Km(Fibrinogen) 1.1e+04 M^-1 s^-1
  values for mutant H66A, pH 8.3, 22.0 °C: kcat/Km(Fibrinogen) 1.5e+05 M^-1 s^-1, kcat/Km(Fibrinogen) 5.3e+05 M^-1 s^-1
  values for mutant N74A, pH 8.3, 22.0 °C: kcat/Km(Fibrinogen) 1.78e+06 M^-1 s^-1, kcat/Km(Fibrinogen) 6.2e+05 M^-1 s^-1
  values for wildtype, pH 8.3, 22.0 °C: kcat/Km(Fibrinogen) 4.54e+06 M^-1 s^-1, kcat/Km(Fibrinogen) 1.38e+06 M^-1 s^-1